Caption: Metabolic pathway diagram of the main cycles in the detoxification pathways. Metabolic products are indicated by ovals and relevant enzymes by stars. Flux can be either one way, indicated by single arrow lines, or reversible, indicated by double arrow lines.
Paper: Modeling autism: a systems biology approach. Mary Randolph-Gips, et al. J Clin Bioinforma. 2012;2:17-17. PMC3507704, F1
Pathway figure: Metabolic pathway diagram of the main cycles in the detoxification pathways
